16:3-delta9,12,15-CoA (cpd22616) in ModelSEED biochemistry

formula C37H56N7O17P3S, charge -4, mass 999.0; SMILES C=CC/C=C\C/C=C\CCCCCCCC(=O)SCCNC(=O)CCNC(=O)[C@H](O)C(C)(C)COP(=O)([O-])OP(=O)([O-])OC[C@H]1O[C@@H](n2cnc3c(N)ncnc32)[C@H](O)[C@@H]1OP(=O)([O-])[O-]; InChIKey JDKLSTJMXDRYAJ-PCRJDALTSA-J

Synonyms: (9Z,12Z)-hexadeca-9,12,15-trienoyl-coenzyme A(4-); (9Z,12Z,15)-hexadecatrienoyl-CoA; (9Z,12Z,15)-hexadecatrienoyl-coenzyme A; (9Z,12Z,15Z)-hexadeca-9,12,15-trienoyl-CoA; (9Z,12Z,15Z)-hexadecatrienoyl-CoA; 9,12,15-cis-hexadecatrienoyl-CoA; 9Z,12Z,15Z-hexadecatrienoyl-CoA; 9z,12z,15z-hexadecatrienoyl-CoA

MetaCyc CPD-10255; ChEBI 85914

Formed in:
- 16:2-delta9,12-CoA <=> 2 H+ + 16:3-delta9,12,15-CoA (rxn25704, EC 1.14.99.-)
- O2 + 2 H+ + 16:2-delta9,12-CoA + 2 FERROCYTOCHROME-B5 <=> 2 H2O + 16:3-delta9,12,15-CoA + 2 FERRICYTOCHROME-B5 (rxn44136, EC 1.14.19.13)
- O2 + 2 H+ + 16:2-delta9,12-CoA + Donor-H2 <=> 2 H2O + 16:3-delta9,12,15-CoA + Sulfur-Acceptors (rxn50683)
- O2 + 2 H+ + 16:2-delta9,12-CoA + 2 Fe(II)-[cytochrome b5] <=> 2 H2O + 16:3-delta9,12,15-CoA + 2 Fe(III)-[cytochrome b5] (rxn52236)
Consumed in:
- 3 H+ + 3 Malonyl-CoA + 16:3-delta9,12,15-CoA => 4 CoA + 4 CO2 + 5-pentadecatrienyl resorcinol (rxn25705, EC 2.3.1.-)